Left side:
- 3'-L-prolyl-AMP [3'-L-prolyl-AMP(1−)]: CHEBI:140179; formula C15H20N6O8P, charge -1; SMILES Nc1ncnc2c1ncn2[C@@H]1O[C@H](COP(=O)([O-])[O-])[C@@H](OC(=O)[C@@H]2CCC[NH2+]2)[C@H]1O
- holo-[peptidyl-carrier protein]: GENERIC:11480; reactive part O-(pantetheine-4'-phosphoryl)-L-serine residue (CHEBI:64479)
Right side:
- L-prolyl-[peptidyl-carrier protein]: GENERIC:14109; reactive part O-(S-L-prolylpantetheine-4'-phosphoryl)serine residue betaine (CHEBI:138622)
- AMP [adenosine 5'-monophosphate(2−)]: CHEBI:456215; formula C10H12N5O7P, charge -2; SMILES Nc1ncnc2c1ncn2[C@@H]1O[C@H](COP(=O)([O-])[O-])[C@@H](O)[C@H]1O
Reaction SMILES (left to right): NC1=NC=NC2=C1N=CN2[C@@H]1O[C@H](COP(=O)([O-])[O-])[C@@H](OC(=O)[C@@H]2CCC[NH2+]2)[C@H]1O.*N[C@@H](COP(=O)([O-])OCC(C)(C)[C@@H](O)C(=O)NCCC(=O)NCCS)C(*)=O>>*N[C@@H](COP(=O)([O-])OCC(C)(C)[C@@H](O)C(=O)NCCC(=O)NCCSC(=O)[C@@H]1CCC[NH2+]1)C(*)=O.NC1=NC=NC2=C1N=CN2[C@@H]1O[C@H](COP(=O)([O-])[O-])[C@@H](O)[C@H]1O
Status: approved, chemically balanced.

Literature: PMID:15853884, PMID:11880032, PMID:15528645

These participants make up RHEA:56280: 3'-L-prolyl-AMP + holo-[peptidyl-carrier protein] = L-prolyl-[peptidyl-carrier protein] + AMP
Cross-references: MetaCyc RXN-19080; MetaCyc RXN-19084; KEGG R12057
Comment: RHEA:56280 part-of RHEA:11656
